T-box(Gly) - Lactobacillaceae
Lactobacillaceae, RegPrecise 3

Biological process: Amino acid metabolism
Effector: Gly-tRNA
Regulator family: RF00230
Regulator type: RNA regulatory element
Genomes: Leuconostoc mesenteroides subsp. mesenteroides ATCC 8293 (2 genes); Oenococcus oeni PSU-1 (3 genes); Lactobacillus plantarum WCFS1 (2 genes); Lactobacillus johnsonii NCC 533 (2 genes); Lactobacillus acidophilus NCFM (2 genes); Pediococcus pentosaceus ATCC 25745 (2 genes); Lactobacillus sakei subsp. sakei 23K (2 genes); Lactobacillus delbrueckii subsp. bulgaricus ATCC BAA-365 (2 genes); Lactobacillus casei ATCC 334 (2 genes); Lactobacillus fermentum IFO 3956 (2 genes); Lactobacillus salivarius subsp. salivarius UCC118 (2 genes); Lactobacillus brevis ATCC 367 (2 genes); Lactobacillus helveticus DPC 4571 (2 genes); Lactobacillus reuteri JCM 1112 (2 genes); Lactobacillus rhamnosus GG (2 genes)

Regulated gene orthologs, most conserved first:
- glyQ (Glycyl-tRNA synthetase alpha chain (EC 6.1.1.14)): 15 of 15 genomes (LEUM_1194, OEOE_0992, lp_1965, LJ1320, LBA1199, PEPE_1102, LSA0880, LBUL_1167, LSEI_1504, LAF_0842, LSL_0912, LVIS_0753, lhv_1299, LAR_0711, LGG_01514)
- glyS (Glycyl-tRNA synthetase beta chain (EC 6.1.1.14)): 15 of 15 genomes (LEUM_1193, OEOE_0994, lp_1964, LJ1319, LBA1198, PEPE_1101, LSA0881, LBUL_1166, LSEI_1503, LAF_0843, LSL_0911, LVIS_0754, lhv_1298, LAR_0712, LGG_01513)
